Relations of Homo sapiens DCAF15 in Comparative Toxicogenomics Database, through Pathway Commons
Gene-to-gene relations here were derived automatically, often by joining two papers through a shared chemical. They need not mean that one gene acts on the other.

DCAF15 has its expression controlled by NOG [PMID 27188386].
DCAF15 is affected by Enterolactone [PMID 19167446]; FR900359 [PMID 37730182]; N(alpha)-methyl-L-tryptophan [PMID 31054353]; aristolochic acid A [PMID 33212167]; benzo[a]pyrene [PMID 30157460]; benzo[a]pyrene diol epoxide I [PMID 20018196]; bisphenol A [PMID 29275510, 33296240]; caffeine [PMID 35688186]; coumestrol [PMID 19167446]; cyclosporin A [PMID 25562108]; dorsomorphin [PMID 27188386]; fulvestrant [PMID 31601247]; isobutanol [PMID 29432896]; lead(0) [PMID 28903495]; phenylmercury acetate [PMID 26272509, 27188386]; valproic acid [PMID 17292431, 17963808, 25979313, 29154799]; zoledronic acid [PMID 20977926].